Sh3bgrl2 (MGI:MGI:1915350)
GO-CAM causal activity model. Organism: Mus musculus.

Annotated activities:
- Sh3bgrl2 has no recorded biological process [GO_REF:0000015]
- Sh3bgrl2 has protein binding; input Irf8 [PMID 25331958]